Pathway: L-arginine biosynthesis
Organism: Rhizobium meliloti (strain 1021) (Ensifer meliloti) (Sinorhizobium meliloti)

Class: Amino-acid biosynthesis

Sub-pathway: L-ornithine and N-acetyl-L-glutamate from L-glutamate and N(2)-acetyl-L-ornithine (cyclic)
Step 1 of 1: Arginine biosynthesis bifunctional protein ArgJ, gene argJ (R02625), UniProt Q92MJ1, EC 2.3.1.35, 2.3.1.1
  N(2)-acetyl-L-ornithine + L-glutamate = N-acetyl-L-glutamate + L-ornithine [RHEA:15349]
  L-glutamate + acetyl-CoA = N-acetyl-L-glutamate + CoA + H(+) [RHEA:24292]
  Location: Cytoplasm
  Function: Catalyzes two activities which are involved in the cyclic version of arginine biosynthesis: the synthesis of N-acetylglutamate from glutamate and acetyl-CoA as the acetyl donor, and of ornithine by transacetylation between N(2)-acetylornithine and glutamate.
  Evidence for the pathway: by sequence model

Sub-pathway: N(2)-acetyl-L-ornithine from L-glutamate
Step 1 of 4: Arginine biosynthesis bifunctional protein ArgJ, gene argJ (R02625), UniProt Q92MJ1, EC 2.3.1.35, 2.3.1.1
  N(2)-acetyl-L-ornithine + L-glutamate = N-acetyl-L-glutamate + L-ornithine [RHEA:15349]
  L-glutamate + acetyl-CoA = N-acetyl-L-glutamate + CoA + H(+) [RHEA:24292]
  Location: Cytoplasm
  Function: Catalyzes two activities which are involved in the cyclic version of arginine biosynthesis: the synthesis of N-acetylglutamate from glutamate and acetyl-CoA as the acetyl donor, and of ornithine by transacetylation between N(2)-acetylornithine and glutamate.
  Evidence for the pathway: by sequence model
Step 2 of 4: Acetylglutamate kinase, gene argB (R00439), UniProt Q92SG0, EC 2.7.2.8
  N-acetyl-L-glutamate + ATP = N-acetyl-L-glutamyl 5-phosphate + ADP [RHEA:14629]
  Location: Cytoplasm
  Function: Catalyzes the ATP-dependent phosphorylation of N-acetyl-L-glutamate.
  Evidence for the pathway: by sequence model
Step 3 of 4: N-acetyl-gamma-glutamyl-phosphate reductase, gene argC (R01240), UniProt Q92QR7, EC 1.2.1.38
  N-acetyl-L-glutamate 5-semialdehyde + phosphate + NADP(+) = N-acetyl-L-glutamyl 5-phosphate + NADPH + H(+) [RHEA:21588]
  Location: Cytoplasm
  Evidence for the pathway: by sequence model
Step 4 of 4: Acetylornithine aminotransferase, gene argD (R00517), UniProt Q92SA0, EC 2.6.1.11
  N(2)-acetyl-L-ornithine + 2-oxoglutarate = N-acetyl-L-glutamate 5-semialdehyde + L-glutamate [RHEA:18049]
  Cofactors: pyridoxal 5'-phosphate
  Location: Cytoplasm
  Evidence for the pathway: by sequence model

Sub-pathway: carbamoyl phosphate from bicarbonate
Step 1 of 1: Carbamoyl phosphate synthase small chain, gene carA (R02320), UniProt Q92N95, EC 6.3.5.5
  hydrogencarbonate + L-glutamine + 2 ATP + H2O = carbamoyl phosphate + L-glutamate + 2 ADP + phosphate + 2 H(+) [RHEA:18633]
  L-glutamine + H2O = L-glutamate + NH4(+) [RHEA:15889]
  Function: Small subunit of the glutamine-dependent carbamoyl phosphate synthetase (CPSase). CPSase catalyzes the formation of carbamoyl phosphate from the ammonia moiety of glutamine, carbonate, and phosphate donated by ATP, constituting the first step of 2 biosynthetic pathways, one leading to arginine and/or urea and the other to pyrimidine nucleotides. The small subunit (glutamine amidotransferase) binds and cleaves glutamine to supply the large subunit with the substrate ammonia.
  Evidence for the pathway: by sequence model
Step 1 of 1: Carbamoyl phosphate synthase large chain, gene carB (R01576), UniProt Q92PZ4, EC 6.3.4.16, 6.3.5.5
  hydrogencarbonate + L-glutamine + 2 ATP + H2O = carbamoyl phosphate + L-glutamate + 2 ADP + phosphate + 2 H(+) [RHEA:18633]
  hydrogencarbonate + NH4(+) + 2 ATP = carbamoyl phosphate + 2 ADP + phosphate + 2 H(+) [RHEA:18029]
  Cofactors: Mg(2+), Mn(2+)
  Evidence for the pathway: by sequence model

Sub-pathway: L-arginine from L-ornithine and carbamoyl phosphate
Step 1 of 3: Ornithine carbamoyltransferase, gene argF (R00518), UniProt Q92S99, EC 2.1.3.3
  carbamoyl phosphate + L-ornithine = L-citrulline + phosphate + H(+) [RHEA:19513]
  Location: Cytoplasm
  Function: Reversibly catalyzes the transfer of the carbamoyl group from carbamoyl phosphate (CP) to the N(epsilon) atom of ornithine (ORN) to produce L-citrulline.
Step 2 of 3: Argininosuccinate synthase, gene argG (R03209), UniProt Q92L73, EC 6.3.4.5
  L-citrulline + L-aspartate + ATP = 2-(N(omega)-L-arginino)succinate + AMP + diphosphate + H(+) [RHEA:10932]
  Location: Cytoplasm
  Evidence for the pathway: by sequence model
Step 3 of 3: Argininosuccinate lyase 1, gene argH1 (R02647), UniProt Q92MH1, EC 4.3.2.1
  2-(N(omega)-L-arginino)succinate = fumarate + L-arginine [RHEA:24020]
  Location: Cytoplasm
  Evidence for the pathway: by sequence model
Step 3 of 3: Argininosuccinate lyase 2, gene argH2 (RB0673), UniProt Q92VM6, EC 4.3.2.1
  2-(N(omega)-L-arginino)succinate = fumarate + L-arginine [RHEA:24020]
  Location: Cytoplasm
  Evidence for the pathway: by sequence model
